# Ro 61-8048
KEGG compound C14126

[Properties]
  Formula: C17H15N3O6S2
  Exact mass: 421.0402
  Mol weight: 421.4475

[Cross-references]
  CAS: 199666-03-0
  PubChem: 7846940
  ChEBI: 34953
  PDB-CCD: 7ZR[PDBj]
  NIKKAJI: J925.582F
